A drug

## Properties
Formula: C18H37AlO4
Exact mass: 344.2507
Mol weight: 344.4655

## Efficacy
Pharmaceutic aid (viscosity-increasing)

This drug is Aluminum monostearate (JP18/NF).
KEGG drug D01867

## Classification
Drugs listed in the Japanese Pharmacopoeia > Chemicals

## Comment
Component of Penicillin G procaine with aluminum stearate suspension

## Cross-references
CAS: 7047-84-9
PubChem: 7848929
ChEBI: 31197
NIKKAJI: J227.350K
